Plasminogen (PLG, UniProt P00747)

Organism: Homo sapiens
EC: 3.4.21.7

Function
Angiostatin is an angiogenesis inhibitor that blocks neovascularization and growth of experimental primary and metastatic tumors in vivo

Reactions it takes part in
Plasminogen => Plasmin; catalysed by Tissue-type plasminogen activator